A drug

## Properties
* Formula: C17H23NO4. HCl
* Exact mass: 341.1394
* Mol weight: 341.83

## Efficacy
* Antiarrhythmic, Vasodilator, beta-Adrenergic receptor antagonist

## Targets
* ADRB1
* ADRB2

## Pathways of the targets
* Adrenergic signaling in cardiomyocytes (hsa04261)

## Class
* Cardiovascular agent
* DG01466  Adrenergic receptor antagonist
* DG01464  beta-Adrenergic receptor antagonist (Beta blocker)
* DG01653  Antiarrhythmics
* DG01806  Class II antiarrhythmic agent

The drug described above: Bucumolol hydrochloride (JP19)
KEGG drug D01492

## Classification
* Drug groups > Cardiovascular agent > DG01466  Adrenergic receptor antagonist > DG01464  beta-Adrenergic receptor antagonist (Beta blocker)
* Drug groups > Cardiovascular agent > DG01653  Antiarrhythmics > DG01806  Class II antiarrhythmic agent
* Target-based classification of drugs > G Protein-coupled receptors > Rhodopsin family > Adrenaline > ADRB1
* Target-based classification of drugs > G Protein-coupled receptors > Rhodopsin family > Adrenaline > ADRB2
* Drugs listed in the Japanese Pharmacopoeia > Chemicals

## Comment
* Propranolol derivative

## Cross-references
* CAS: 36556-75-9
* PubChem: 7848555
* ChEBI: 31315
* LigandBox: D01492
